Organism: Epichloe festucae Fl1
Core enzymes: TC (Pyr4), PT (PaxC), PT (DMATS)

Genes, in cluster order
- ltmP (AFO85406.1): cytochrome P450 monooxygenase LtmP
- ltmQ (AFO85407.1): cytochrome P450 monooxygenase LtmQ
- ltmF (AFO85408.1): DMATS-type prenyltransferase LtmF
- ltmC (AFO85409.1): prenyltransferase LtmC
- ltmB (AFO85410.1): terpene cyclase LtmB

References: PMID 16765617, doi:10.1016/j.fgb.2006.04.004

The cluster makes lolitrem B (FunBGCs FBGC00480).